ZBTB7B: innate immunity interactions
Curated in InnateDB. Organism: Homo sapiens.

BCL6 interacts with ZBTB7B (physical association). two hybrid, PMID 25416956
BRD4 interacts with ZBTB7B (physical association; ZBTB7B dna). chromatin immunoprecipitation assay, epithelial cell, prostate cancer cell line, PMID 27223260
COL1A1 interacts with ZBTB7B (physical association; COL1A1 dna). electrophoretic mobility supershift assay, stellate cell, hepatic stellate cell line, PMID 19558215
COL1A1 interacts with ZBTB7B (transcriptional regulation; COL1A1 dna). nucleic acid uv cross-linking assay, stellate cell, hepatic stellate cell line, PMID 19558215
ERG interacts with ZBTB7B (physical association; ZBTB7B dna). chromatin immunoprecipitation assay, epithelial cell, prostate cancer cell line, PMID 27223260